Metabolic pathways expressed in the deep subsurface
An oligotrophic deep-subsurface community dependent on syntrophy is dominated by sulfur-driven autotrophic denitrifiers. Maggie C. Y. Lau, et al. Proc Natl Acad Sci U S A. 2016 Dec 6;113(49):E7927-E7936. PMC5150411, F1

Metabolic pathways expressed in the deep subsurface. Pathways of N, S, and C metabolisms are enclosed in blue, yellow, and brown envelopes, respectively. Black and gray solid lines indicate reactions mediated by enzymes, whereas black dotted lines in the N cycle indicate abiotic reactions. PEG transcripts and the encoded enzymes detected in this study are denoted by ellipses, appended with coverage (mapped read counted normalized to PEG transcript length) and, if detected, the number of peptide spectral matches in metaproteome. Green-outlined enzymes are encoded by PEG transcripts related to Sulfuritalea and Thauera. Enzymes in gray operate in both autotrophic and heterotrophic C metabolisms, and the PEG transcripts detected in this study were closely related to those of autotrophs and heterotrophs. NifH gene, encoding for dinitrogenase reductase subunit H, was detected by RT-PCR cloning (). A complete list of proteins detected in the PEG transcriptome and metaproteome is provided in . ANAMMOX, anaerobic ammonium oxidation; ANME, anaerobic methane oxidation (upward direction); CBB, Calvin–Benson–Bassham cycle or reductive pentose phosphate cycle; DNRA, dissimilatory nitrate reduction to ammonia; EMP, Embden–Meyerhof–Parnas glycolysis (downward direction); GLUCO, gluconeogenesis (upward direction); 3-HP/4-HB, 3-hydroxypropionate/4-hydroxybutyrate (3-HP/4-HB) cycle; MEGEN, methanogenesis (downward direction); nd, not detected; 3PG, 3-phosphoglycerate; rTCA, reverse tricarboxylic acid cycle; SERINE, formaldehyde assimilation via serine pathway; WL, Wood–Ljundahl or reductive acetyl-CoA pathway.

Candidate Homo sapiens genes, from OCR of the figure and alias matching: RPE, GCK, MTHFR, TKT, CAD, GAPDH, MTR, PEPC, HBD, HPR
